Regulator: RALGAPA1 (Ral GTPase activating protein catalytic subunit alpha 1)
Species: Homo sapiens
Database: CollecTRI2
Regulator class: candidate transcription cofactor
Content: signed links from curated resources and from text mining of abstracts (ExTRI2); counts in brackets are statements of an increase or a decrease

Activated targets (1):
- RALA (RAS like proto-oncogene A): ExTRI2 (2 up, 0 down); PMID 24768767, 35879328

Targets with no sign in the literature, given a positive sign by the database's default rules (2):
- ATP2A2 (ATPase sarcoplasmic/endoplasmic reticulum Ca2+ transporting 2): ExTRI2; PMID 35879328
- SLC2A4 (solute carrier family 2 member 4): ExTRI2; PMID 37743183, 24768767
